Gatad2a (MGI:MGI:2384585)
Organism: Mus musculus
Type: Gene Ontology causal activity model

Annotated activities:
- Gatad2a acts causally upstream of or within in utero embryonic development [mutant phenotype: PMID 17565372]
- Gatad2a acts causally upstream of or within programmed cell death (occurs in embryo) [mutant phenotype: PMID 17565372]
- Gatad2a acts causally upstream of or within embryonic body morphogenesis [mutant phenotype: PMID 17565372]
- Gatad2a acts causally upstream of or within anterior neuropore closure [mutant phenotype: PMID 17565372]
- Gatad2a acts causally upstream of or within neural fold formation [mutant phenotype: PMID 17565372]
- Gatad2a acts causally upstream of or within blood vessel development [mutant phenotype: PMID 17565372]